DUMP biosynthesis in Salinispora tropica (strain ATCC BAA-916 / DSM 44818 / JCM 13857 / NBRC 105044 / CNB-440)

Class: Pyrimidine metabolism

Sub-pathway: dUMP from dCTP
Step 1 of 1: dCTP deaminase, dUMP-forming, gene dcd (Strop_0056), UniProt A4X0Z1, EC 3.5.4.30
  dCTP + 2 H2O = dUMP + NH4(+) + diphosphate [RHEA:19205]
  Evidence for the pathway: by sequence model
